Tnnt2 (MGI:MGI:104597)
GO-CAM causal activity model. Organism: Mus musculus.

Annotated activities:
- Tnnt2 acts causally upstream of or within ventricular cardiac muscle tissue morphogenesis [mutant phenotype: PMID 16326803]
- Tnnt2 acts causally upstream of or within muscle contraction [direct assay: PMID 12832403]
- Tnnt2 acts causally upstream of or within heart development [mutant phenotype: PMID 9637714]
- Tnnt2 acts causally upstream of or within regulation of heart contraction [mutant phenotype: PMID 11158969]
- Tnnt2 acts causally upstream of or within sarcomere organization [mutant phenotype: PMID 10449439]
- Tnnt2 acts causally upstream of or within atrial cardiac muscle tissue morphogenesis [mutant phenotype: PMID 10449439]
- Tnnt2 acts causally upstream of or within response to bacterium [expression pattern: PMID 23012479]
- Tnnt2 has structural constituent of cytoskeleton; occurs in cardiac muscle cell [direct assay: PMID 12832403]
Other statements:
- Tnnt2 (located in cytoplasm (part of cardiac muscle cell)) [direct assay: PMID 15830381]
- Tnnt2 (located in myofibril (part of heart)) [direct assay: PMID 18781631]
- Tnnt2 (located in myofibril) [direct assay: PMID 10449439]
- Tnnt2 (located in sarcomere) [direct assay: PMID 16326803]
- Tnnt2 (part of troponin complex (located in cardiac muscle cell (part of cardiac muscle tissue))) [direct assay: PMID 12832403]